# Valine, leucine and isoleucine degradation (ec00280)

Organism: Escherichia coli K-12 MG1655
Source: ECMDB

## Reactions of these enzymes among the pathway's metabolites
1. 2-(1,2-Epoxy-1,2-dihydrophenyl)acetyl-CoA <=> 2-Oxepin-2(3H)-ylideneacetyl-CoA; enzyme: Probable enoyl-CoA hydratase paaG (paaG)
2. 2 Acetyl-CoA <=> Acetoacetyl-CoA + Coenzyme A (R00238; PMID 21988831); enzyme: 3-ketoacyl-CoA thiolase (fadA), 3-ketoacyl-CoA thiolase_ (fadI), Acetyl-CoA acetyltransferase (atoB), Probable acetyl-CoA acetyltransferase (yqeF)
3. Acetoacetyl-CoA + Coenzyme A => Acetyl-CoA + Succinyl-CoA; enzyme: 3-ketoacyl-CoA thiolase (fadA), 3-ketoacyl-CoA thiolase_ (fadI)
4. Succinyl-CoA => (S)-Methylmalonyl-CoA (PMID 21988831); enzyme: Protein sbm (sbm)

## Proteins
3-ketoacyl-CoA thiolase (fadA, b3845, P21151); 3-ketoacyl-CoA thiolase_ (fadI, b2342, P76503); 4-aminobutyrate aminotransferase (gabT, b2662, P22256); Acetyl-CoA acetyltransferase (atoB, b2224, P76461); Branched-chain-amino-acid aminotransferase (ilvE, b3770, P0AB80); Dihydrolipoyl dehydrogenase (lpdA, b0116, P0A9P0); Fatty acid oxidation complex subunit alpha (fadB, b3846, P21177); Fatty acid oxidation complex subunit alpha_ (fadJ, b2341, P77399); Probable acetyl-CoA acetyltransferase (yqeF, b2844, Q46939); Probable enoyl-CoA hydratase paaF (paaF, b1393, P76082); Probable enoyl-CoA hydratase paaG (paaG, b1394, P77467); Protein sbm (sbm, b2917, P27253)

## Metabolites
(R)-Methylmalonyl-CoA; (S)-3-Hydroxyisobutyryl-CoA; (S)-Methylmalonic acid semialdehyde; (S)-Methylmalonyl-CoA; (S)-b-aminoisobutyric acid; 2-(1,2-Epoxy-1,2-dihydrophenyl)acetyl-CoA; 2-Keto-3-methyl-valerate; 2-Methylacetoacetyl-CoA; 2-Oxepin-2(3H)-ylideneacetyl-CoA; 3-Hydroxyisovaleryl-CoA; 3-Methyl-2-oxovaleric acid; 3-Methylcrotonyl-CoA; 3-Oxoacyl-CoA; Acetoacetic acid; Acetoacetyl-CoA; Acetyl-CoA; Butyryl-CoA; Coenzyme A; Hydrogen ion; Isovaleryl-CoA; Ketoleucine; L-Glutamate; L-Isoleucine; L-Leucine; L-Valine; Methacrylyl-CoA; NAD; NADH; Propionyl-CoA; Succinic acid semialdehyde; Succinyl-CoA; Thiamine pyrophosphate; Tiglyl-CoA; Water; a-Ketoisovaleric acid; alpha-Ketoglutarate; alpha-Ketoisovaleric acid; gamma-Aminobutyric acid; trans-2,3-Dehydroacyl-CoA